An enzyme

[Reaction]
  dTDP-4-dehydro-2,6-dideoxy-alpha-D-glucose + 2 reduced ferredoxin [iron-sulfur] cluster + 2 H+ = dTDP-4-dehydro-2,3,6-trideoxy-alpha-D-hexopyranose + H2O + 2 oxidized ferredoxin [iron-sulfur] cluster

[Reactions in KEGG]
  dTDP-4-oxo-2,6-dideoxy-D-glucose + Reduced ferredoxin + H+ <=> dTDP-4-oxo-2,3,6-trideoxy-D-glucose + H2O + Oxidized ferredoxin (R08930)

[Substrates]
  dTDP-4-dehydro-2,6-dideoxy-alpha-D-glucose; reduced ferredoxin [iron-sulfur] cluster; H+

[Products]
  dTDP-4-dehydro-2,3,6-trideoxy-alpha-D-hexopyranose; H2O; oxidized ferredoxin [iron-sulfur] cluster

[Pathways]
  Polyketide sugar unit biosynthesis (map00523)
  Metabolic pathways (map01100)
  Biosynthesis of secondary metabolites (map01110)

The enzyme described above: dTDP-4-dehydro-2,6-dideoxy-D-glucose 3-dehydratase
EC 4.2.1.164
Class: Lyases > Carbon-oxygen lyases > Hydro-lyases
Systematic name: dTDP-4-dehydro-2,6-dideoxy-alpha-D-glucose hydro-lyase (dTDP-2,3,6-trideoxy-alpha-D-hexopyranose-forming)
Also called: SpnQ; TDP-4-keto-2,6-dideoxy-D-glucose 3-dehydrase

[Comment]
  A pyridoxal 5'-phosphate protein. The enzyme, isolated from the bacterium Saccharopolyspora spinosa, participates in the biosynthesis of forosamine. Requires ferredoxin/ferredoxin reductase or flavodoxin/flavodoxin reductase [1].

[Orthologs]
  dTDP-4-dehydro-2,6-dideoxy-D-glucose 3-dehydratase (spnQ, K13328)

[History]
  EC 4.2.1.164 created 2016

[References]
  Hong L et al. Characterization of SpnQ from the spinosyn biosynthetic pathway of Saccharopolyspora spinosa: mechanistic and evolutionary implications for C-3 deoxygenation in deoxysugar biosynthesis. J Am Chem Soc 128:14262-3 (2006) PMID:17076492
  Hong L et al. In vitro characterization of the enzymes involved in TDP-D-forosamine biosynthesis in the spinosyn pathway of Saccharopolyspora spinosa. J Am Chem Soc 130:4954-67 (2008) PMID:18345667
